Organism: Homo sapiens

Regulation collected from pathway and interaction resources:
PPARA (Peroxisome proliferator-activated receptor alpha) induces transcription of [this gene product] [ExTRI, NTNU.Curated; PMID 22253419]
PPARG (Peroxisome proliferator-activated receptor gamma) induces transcription of [this gene product] [ExTRI, NTNU.Curated; PMID 22253419]
Binding partners, no direction known: TTR [BioGRID, HINT, HPRD, IntAct; PMID 574085, 10052934, 11853533, 12593674, 19021760, 29997244, 8089102, 21777382]

Intercellular roles and location: extracellular, intracellular, receptor, secreted

Target: RBP4
Identifier: P02753
Protein name: Retinol-binding protein 4